Reactions with no subsystem in Chlamydomonas reinhardtii
Subsystem of iRC1080, a genome-scale metabolic model of Chlamydomonas reinhardtii. It holds 9 reactions and 57 genes.

1. ATP synthase (ATPSh), EC 3.6.3.14
   ADP [chloroplast] + 4 H+ [thylakoid] + Phosphate [chloroplast] -> ATP [chloroplast] + H2O [thylakoid] + 3 H+ [chloroplast]
   Genes: CRv4_Au5_s11_g2708_t1 and CRv4_Au5_s6_g12596_t1 and CRv4_Au5_s18_g8048_t1

2. Succinate dehydrogenase (chloroplast) (SUCDHh), EC 1.3.5.1
   FAD + Succinate -> FADH2 + Fumarate  (chloroplast)

3. Cytochrome b6/f complex (CBFC)
   2 H+ [chloroplast] + 2 Plastocyanin(Cu2+) [thylakoid] + Plastoquinol [thylakoid] -> 4 H+ [thylakoid] + 2 Plastocyanin(Cu+) [thylakoid] + Plastoquinone [thylakoid]
   Genes: CRv4_Au5_s12_g3986_t1 and CRv4_Au5_s12_g4241_t1 and CRv4_Au5_s16_g6063_t1 and CRv4_Au5_s3_g10798_t1 and CRv4_Au5_s18_g7939_t1

4. Photosystem I (blue light-activated) (PSIblue)
   Oxidized ferredoxin + 2 H+ + 2 Plastocyanin(Cu+) + 2 Photon (406 to 454 nm, indigo/blue) -> Reduced ferredoxin + 2 Plastocyanin(Cu2+)  (thylakoid)
   Genes: CRv4_Au5_s6_g13061_t1 and CRv4_Au5_s12_g3249_t1 and CRv4_Au5_s18_g8045_t1 and CRv4_Au5_s10_g682_t1 and CRv4_Au5_s10_g170_t1 and CRv4_Au5_s13_g5038_t1 and CRv4_Au5_s16_g6811_t1 and CRv4_Au5_s6_g12851_t1 and CRv4_Au5_s7_g14333_t1 and CRv4_Au5_s3_g10798_t1 and CRv4_Au5_s14_g5591_t1 and CRv4_Au5_s7_g14241_t1 and CRv4_Au5_s56_g12344_t1 and CRv4_Au5_s10_g58_t1 and CRv4_Au5_s9_g15717_t1 and CRv4_Au5_s12_g4281_t1 and CRv4_Au5_s7_g14045_t1 and CRv4_Au5_s3_g10453_t1 and CRv4_Au5_s17_g7529_t1 and CRv4_Au5_s12_g2807_t1 and CRv4_Au5_s2_g8453_t1 and CRv4_Au5_s7_g14128_t1 and CRv4_Au5_s5_g12022_t1

5. Cyclic Electron Flow (CEF)
   Reduced ferredoxin [thylakoid] + 2 H+ [chloroplast] + 2 Plastocyanin(Cu2+) [thylakoid] -> Oxidized ferredoxin [thylakoid] + 4 H+ [thylakoid] + 2 Plastocyanin(Cu+) [thylakoid]
   Genes: CRv4_Au5_s14_g5591_t1 and CRv4_Au5_s3_g10798_t1 and CRv4_Au5_s5_g12193_t1 and CRv4_Au5_s7_g14241_t1

6. Photosystem I (red light-activated) (PSIred)
   Oxidized ferredoxin + 2 H+ + 2 Plastocyanin(Cu+) + 2 Photon (662 to 691 nm, red) -> Reduced ferredoxin + 2 Plastocyanin(Cu2+)  (thylakoid)
   Genes: CRv4_Au5_s6_g13061_t1 and CRv4_Au5_s12_g3249_t1 and CRv4_Au5_s18_g8045_t1 and CRv4_Au5_s10_g682_t1 and CRv4_Au5_s10_g170_t1 and CRv4_Au5_s13_g5038_t1 and CRv4_Au5_s16_g6811_t1 and CRv4_Au5_s6_g12851_t1 and CRv4_Au5_s7_g14333_t1 and CRv4_Au5_s3_g10798_t1 and CRv4_Au5_s14_g5591_t1 and CRv4_Au5_s7_g14241_t1 and CRv4_Au5_s56_g12344_t1 and CRv4_Au5_s10_g58_t1 and CRv4_Au5_s9_g15717_t1 and CRv4_Au5_s12_g4281_t1 and CRv4_Au5_s7_g14045_t1 and CRv4_Au5_s3_g10453_t1 and CRv4_Au5_s17_g7529_t1 and CRv4_Au5_s12_g2807_t1 and CRv4_Au5_s2_g8453_t1 and CRv4_Au5_s7_g14128_t1 and CRv4_Au5_s5_g12022_t1

7. Ferredoxin---NADP+ reductase (FNORh)
   Reduced ferredoxin [thylakoid] + NADP+ [chloroplast] -> Oxidized ferredoxin [thylakoid] + H+ [chloroplast] + NADPH [chloroplast]
   Genes: CRv4_Au5_s11_g2609_t1 and CRv4_Au5_s14_g5591_t1

8. Photosystem II (blue light-activated) (PSIIblue)
   2 H2O + 4 Photon (378 to 482 nm, violet/blue) + 2 Plastoquinone -> O2 (Dummy metabolite to resolve Type IV path) + 2 Plastoquinol  (thylakoid)
   Genes: CRv4_Au5_s9_g15785_t1 and CRv4_Au5_s5_g12218_t1 and CRv4_Au5_s17_g7448_t1 and CRv4_Au5_s16_g6524_t1 and CRv4_Au5_s12_g4032_t1 and CRv4_Au5_s6_g13079_t1 and CRv4_Au5_s10_g452_t1 and CRv4_Au5_s2_g9451_t1 and CRv4_Au5_s12_g4080_t1 and CRv4_Au5_s16_g6629_t1 and CRv4_Au5_s12_g3255_t1 and CRv4_Au5_s8_g14723_t1 and CRv4_Au5_s2_g9294_t1 and CRv4_Au5_s7_g14002_t1 and CRv4_Au5_s7_g14003_t1 and CRv4_Au5_s6_g13001_t1 and CRv4_Au5_s3_g11119_t1 and CRv4_Au5_s8_g14912_t1 and CRv4_Au5_s6_g12617_t1 and CRv4_Au5_s1_g1303_t1 and CRv4_Au5_s1_g1306_t1 and CRv4_Au5_s11_g2578_t1 and CRv4_Au5_s2_g8458_t1 and CRv4_Au5_s10_g683_t1 and CRv4_Au5_s10_g683_t1 and CRv4_Au5_s6_g12872_t1

9. Photosystem II (red light-activated) (PSIIred)
   2 H2O + 4 Photon (659 to 684 nm, red) + 2 Plastoquinone -> O2 (Dummy metabolite to resolve Type IV path) + 2 Plastoquinol  (thylakoid)
   Genes: CRv4_Au5_s9_g15785_t1 and CRv4_Au5_s5_g12218_t1 and CRv4_Au5_s17_g7448_t1 and CRv4_Au5_s16_g6524_t1 and CRv4_Au5_s12_g4032_t1 and CRv4_Au5_s6_g13079_t1 and CRv4_Au5_s10_g452_t1 and CRv4_Au5_s2_g9451_t1 and CRv4_Au5_s12_g4080_t1 and CRv4_Au5_s16_g6629_t1 and CRv4_Au5_s12_g3255_t1 and CRv4_Au5_s8_g14723_t1 and CRv4_Au5_s2_g9294_t1 and CRv4_Au5_s7_g14002_t1 and CRv4_Au5_s7_g14003_t1 and CRv4_Au5_s6_g13001_t1 and CRv4_Au5_s3_g11119_t1 and CRv4_Au5_s8_g14912_t1 and CRv4_Au5_s6_g12617_t1 and CRv4_Au5_s1_g1303_t1 and CRv4_Au5_s1_g1306_t1 and CRv4_Au5_s11_g2578_t1 and CRv4_Au5_s2_g8458_t1 and CRv4_Au5_s10_g683_t1 and CRv4_Au5_s10_g683_t1 and CRv4_Au5_s6_g12872_t1